phagocytic cup
Organism: Homo sapiens
Source: Ramilowski location, location

Members (7):
- BIN2, CDC42SE2, MEGF10, PIP5K1C, RACK1, SNX5, TRIP10